Organism: Sulfurovum sp. (strain NBC37-1)

Sub-pathway: L-glutamate 5-semialdehyde from L-glutamate
Step 1 of 2: Glutamate 5-kinase, gene proB (SUN_1781), UniProt A6QB69, EC 2.7.2.11
  L-glutamate + ATP = L-glutamyl 5-phosphate + ADP [RHEA:14877]
  Location: Cytoplasm
  Function: Catalyzes the transfer of a phosphate group to glutamate to form L-glutamate 5-phosphate.
  Evidence for the pathway: by sequence model
Step 2 of 2: Gamma-glutamyl phosphate reductase, gene proA (SUN_1760), UniProt A6QB48, EC 1.2.1.41
  L-glutamate 5-semialdehyde + phosphate + NADP(+) = L-glutamyl 5-phosphate + NADPH + H(+) [RHEA:19541]
  Location: Cytoplasm
  Function: Catalyzes the NADPH-dependent reduction of L-glutamate 5-phosphate into L-glutamate 5-semialdehyde and phosphate. The product spontaneously undergoes cyclization to form 1-pyrroline-5-carboxylate.
  Evidence for the pathway: by sequence model

Pathway: L-proline biosynthesis (amino-acid biosynthesis) in Sulfurovum sp. (strain NBC37-1).
